Organism: Homo sapiens
Source: CellChatDB v2

Ligand -> receptor pairs (+ joins subunits):
- PROS1 -> AXL (secreted signaling; PMID 29531161)
- PROS1 -> TYRO3 (secreted signaling; PMID 30501104)
- PROS1 -> MERTK (secreted signaling; PMID 34631419)

Ligand-side genes: PROS1 (Vitamin K-dependent protein S)
Receptor genes: AXL (Tyrosine-protein kinase receptor UFO); MERTK (Tyrosine-protein kinase Mer); TYRO3 (Tyrosine-protein kinase receptor TYRO3)

Signalling family: PROS signalling